hsa-miR-6829-5p
Mus musculus, miRTarBase

Content: experimentally tested microRNA to target interactions; genes are those of the organism named

Weak evidence from HITS-CLIP聽, PMID 24038734 (3):
- Cers1 (ceramide synthase 1)
- Map1b (microtubule-associated protein 1B)
- Mill2 (MHC I like leukocyte 2)
